Rny1 (MGI:MGI:97995)
GO-CAM causal activity model. Organism: Mus musculus.

Annotated activities:
- Rny1 acts causally upstream of or within nuclear DNA replication [sequence orthology: PMID 19657016]
- Rny1 acts causally upstream of or within DNA replication initiation [sequence orthology: PMID 19657016]